FERMT1 (Homo sapiens): relations recorded in PhosphoSitePlus

FERMT1 has its phosphorylation controlled by CDK1 [PMID 18669648, 21712546, 21983960, 25159151, 27251275, 35469017].